MNXR143693: thiosulfate reductase (quinone)

Reaction: thiosulfate + Menaquinol = hydrogen sulfide + 2 H(+) + sulfite + Menaquinone
Mass and charge balanced.
EC numbers: 1.8.5.5 (thiosulfate reductase (quinone))

The same reaction in each source database:
- KEGG R10149: Thiosulfate + Menaquinol <=> HSO3- + Hydrogen sulfide + Menaquinone
